Enzyme: FGFR2 (fibroblast growth factor receptor 2)
Organism: Homo sapiens
Source: iPTMnet

Substrates (phosphorylation sites) (3):
- FGFR2 (fibroblast growth factor receptor 2): Y466 (neXtProt); Y586 (neXtProt); Y588 (neXtProt); Y656 (neXtProt); Y657 (neXtProt); Y769 (neXtProt); Y466 (UniProt); Y586 (UniProt); Y588 (UniProt); Y656 (UniProt); Y657 (UniProt); Y769 (UniProt); PMID 19060208, 19410646, 17803937, 15629145
- GRB2 (growth factor receptor bound protein 2): Y209 (neXtProt); PMID 22726438
- PTEN (phosphatase and tensin homolog): Y240 (SIGNOR); PMID 22891331
